A drug

[Properties]
* Formula: C10H15N5. HCl
* Exact mass: 241.1094
* Mol weight: 241.72

[Efficacy]
* Antidiabetic, Hypoglycemic

[Targets]
* AMPK (PRKAA)

[Pathways of the targets]
* AMPK signaling pathway (hsa04152)
* Insulin signaling pathway (hsa04910)
* Adipocytokine signaling pathway (hsa04920)

[Metabolism]
* Enzyme: CYP2D6

[Class]
* Antidiabetic agent
* DG01685  Insulin sensitizer
* DG01684  Biguanide antidiabetic
* DG02044  Hypoglycemic agent
* DG01684  Biguanide antidiabetic
* Metabolizing enzyme substrate
* DG01644  CYP2D6 substrate

This drug is Phenformin hydrochloride.
KEGG drug D08352
Also called: Debei (TN)

[Classification]
* Anatomical Therapeutic Chemical (ATC) classification > A ALIMENTARY TRACT AND METABOLISM > A10 DRUGS USED IN DIABETES > A10B BLOOD GLUCOSE LOWERING DRUGS, EXCL. INSULINS > A10BA Biguanides > A10BA01 Phenformin
* Drug groups > Antidiabetic agent > DG01685  Insulin sensitizer > DG01684  Biguanide antidiabetic > DG00112  Phenformin
* Drug groups > Antidiabetic agent > DG02044  Hypoglycemic agent > DG01684  Biguanide antidiabetic > DG00112  Phenformin
* Drug groups > Metabolizing enzyme substrate > DG01644  CYP2D6 substrate > DG00112  Phenformin
* Target-based classification of drugs > Protein kinases > Serine/threonine kinases > CAMK group > AMPK (PRKAA)
* Drug metabolizing enzymes and transporters [br08309.html] > Drug metabolizing enzymes

[Comment]
* Biguanide
* ATC code: A10BA01
* Chemical structure group: DG00112

[Cross-references]
* CAS: 834-28-6
* PubChem: 96025039
* LigandBox: D08352
* J-GLOBAL: J1.414.249E
